Organism: Homo sapiens

Subunits
Tumor susceptibility gene 101 protein (TSG101, UniProt Q99816). Component of the ESCRT-I complex, a regulator of vesicular trafficking process. Binds to ubiquitinated cargo proteins and is required for the sorting of endocytic ubiquitinated cargos into multivesicular bodies (MVBs). Mediates the association between the ESCRT-0 and ESCRT-I complex. Required for completion of cytokinesis; the function requires CEP55. May be involved in cell growth and differentiation. Acts as a negative growth regulator. Involved in the budding of many viruses through an interaction with viral proteins that contain a late-budding motif P-[ST]-A-P. This interaction is essential for viral particle budding of numerous retroviruses.
Vacuolar protein sorting-associated protein 28 homolog (VPS28, UniProt Q9UK41). Component of the ESCRT-I complex, a regulator of vesicular trafficking process.
Vacuolar protein sorting-associated protein 37B (VPS37B, UniProt Q9H9H4). Component of the ESCRT-I complex, a regulator of vesicular trafficking process. Required for the sorting of endocytic ubiquitinated cargos into multivesicular bodies. May be involved in cell growth and differentiation.

Enzyme or complex: TSG101-VPS37B-VPS28 complex